4-hydroxy-4-(4-hydroxy-3-methoxyphenyl)-tetrahydrofuro[3,4-c]furan-1-one (cpd34210) in ModelSEED biochemistry

formula C13H14O6, charge 0, mass 266.25; SMILES COc1cc(C2(O)OCC3C(=O)OCC32)ccc1O; InChIKey RDVSQDCBDCMNDF-UHFFFAOYSA-N

MetaCyc CPD-20979

Formed in:
- H2O + Acceptor + 4-(4-hydroxy-3-methoxyphenyl)-tetrahydro-3H-furo[3,4-c]furan-1-one <=> Donor-H2 + 4-hydroxy-4-(4-hydroxy-3-methoxyphenyl)-tetrahydrofuro[3,4-c]furan-1-one (rxn42721)
Consumed in:
- 4-hydroxy-4-(4-hydroxy-3-methoxyphenyl)-tetrahydrofuro[3,4-c]furan-1-one <=> Vanillin + UNKNOWN (rxn46400)
- 4-hydroxy-4-(4-hydroxy-3-methoxyphenyl)-tetrahydrofuro[3,4-c]furan-1-one <=> 4-(4-hydroxy-3-methoxybenzoyl)-3-(hydroxymethyl)oxolan-2-one (rxn47734)